Curated chemical-gene interactions, Comparative Toxicogenomics Database
Organism: Homo sapiens

The compound results in increased expression of protein:
- BECN1 (PMID 30555576)

The compound results in increased cleavage of protein:
- MAP1LC3B (PMID 30555576)

The compound results in decreased secretion of protein:
- VEGFA (PMID 20067761)

Interactions in context:
- the compound binds to and results in decreased activity of ADORA2A protein (PMID 30555576)
- the compound inhibits the reaction [2,2'-azobis(2-amidinopropane) results in increased expression of CDKN1A protein] (PMID 30555576)
- the compound inhibits the reaction [2,2'-azobis(2-amidinopropane) results in decreased expression of SIRT3 protein] (PMID 30555576)
- the compound inhibits the reaction [Adenosine-5'-(N-ethylcarboxamide) inhibits the reaction [lipopolysaccharide, E. coli O26-B6 results in increased secretion of TNF protein]] (PMID 21538184)
- the compound inhibits the reaction [Adenosine inhibits the reaction [lipopolysaccharide, E. coli O26-B6 results in increased secretion of TNF protein]] (PMID 21538184)
- the compound inhibits the reaction [2,2'-azobis(2-amidinopropane) results in increased phosphorylation of TP53 protein] (PMID 30555576)

Effects on cell and tissue processes:
- the compound inhibits the reaction [[2,2'-azobis(2-amidinopropane) results in increased negative regulation of peptidyl-threonine phosphorylation] which results in decreased AMP-activated protein kinase activity], in Skin, Melanocytes, Cell Line, Tumor (PMID 30555576)
- the compound inhibits the reaction [2,2'-azobis(2-amidinopropane) results in increased negative regulation of peptidyl-threonine phosphorylation], in Skin, Melanocytes, Cell Line, Tumor (PMID 30555576)
- the compound inhibits the reaction [2,2'-azobis(2-amidinopropane) results in increased oxidative stress-induced premature senescence], in Skin, Melanocytes, Cell Line, Tumor (PMID 30555576)
- the compound inhibits the reaction [[2,2'-azobis(2-amidinopropane) results in increased oxidative stress-induced premature senescence] which results in increased siRNA-independent facultative heterochromatin formation], in Skin, Melanocytes, Cell Line, Tumor (PMID 30555576)

Compound: 5-amino-7-(2-phenylethyl)-2-(2-furyl)pyrazolo(4,3-e)-1,2,4-triazolo(1,5-c)pyrimidine (MeSH C098657)
